A lipid-related gene of Arabidopsis thaliana (LIPID MAPS Proteome Database).

Summary: Encodes a homeodomain protein of the HD-GLABRA2 group. Involved in the accumulation of anthocyanin and in root development
Similarity: Contains START domain.
Subcellular Location: Nucleus .
GO function: lipid binding (IEA); sequence-specific DNA binding (IEA)
GO process: regulation of transcription, DNA-templated (IEA)
GO component: nucleus (IEA)
Domains: Homeobox domain; Homeobox, conserved site; Homeodomain-like; START_lipid-bd_dom

Together, these records describe ANL2, homeobox-leucine zipper protein ANTHOCYANINLESS 2 (Arabidopsis thaliana).